Pyrene-4,5-dione <=> Phenanthrene-4,5-dicarboxylate
KEGG reaction R09218

Equation:
Pyrene-4,5-dione <=> Phenanthrene-4,5-dicarboxylate

Compounds:
Pyrene-4,5-dione (C18251, C16H8O2)
Phenanthrene-4,5-dicarboxylate (C18252, C16H10O4)

Substrate-product pairs:
Pyrene-4,5-dione / Phenanthrene-4,5-dicarboxylate (RC03019)

Pathways:
Polycyclic aromatic hydrocarbon degradation (map00624)
Microbial metabolism in diverse environments (map01120)

Enzymes:
(EC 1.6.-.-)

Comment:
quinone oxidase
